Organism: Homo sapiens
Source: HPA subcellular, additional location

Members (1132):
AAMDC, ABCA8, ABHD14B, ABLIM3, ABRACL, ABTB3, ACBD6, ACOX2, ACP1, ACRBP, ACTL6A, ADA, ADARB1, ADGRE2, ADGRF3, ADRA2B, AFF3, AGO1, AGO2, AGO4, AHRR, AIPL1, AKAP17A, AKR1D1, AKR1E2, ALDH1A3, ALDH7A1, ALG13, AMIGO2, AMMECR1L, ANKMY1, ANKRD11, ANKRD12, ANKRD27, ANKRD34B, ANKRD55, ANKS1A, ANKS3, ANKS6, ANXA2, AP1G1, AP1M2, APBB3, APC2, APIP, APOA1, APOL6, APOO, APPL2, ARB2A
ARHGAP23, ARHGAP42, ARID3A, ARK2N, ARL4C, ARL6IP6, ARPC1A, ARPP21, ASCC1, ASCL1, ASPDH, ASPN, ATF5, ATOH1, ATP12A, ATP6V1C1, ATP8B4, AUTS2, B2M, B4GALT3, BAAT, BACC1, BACH1, BACH2, BAG1, BAIAP2L1, BANF1, BAP1, BAZ2B, BBX, BCCIP, BEND5, BICRAL, BLM, BLOC1S4, BLTP3A, BOLA3, BORA, BRCA2, BRWD3, BSPRY, BTBD16, BTG1, BUB1, C11orf21, C12orf54, C14orf119, C15orf61, C16orf46, C1QL1
C1QL2, C1QL3, C1QL4, C1S, C1orf43, C22orf31, C2orf66, C4orf54, C7orf25, C8orf76, CACNG6, CACTIN, CALHM2, CAMSAP2, CAND2, CAPN5, CASK, CASKIN1, CASZ1, CAVIN2, CBR1, CBX7, CCDC106, CCDC110, CCDC138, CCDC15, CCDC152, CCDC159, CCDC18, CCDC25, CCDC68, CCDC71L, CCN3, CCNC, CD109, CD1B, CD2BP2, CD33, CD81, CDC123, CDC14A, CDC34, CDC73, CDCA2, CDK11A, CDK14, CDKN1C, CDKN2B, CDKN2D, CDO1
CDX4, CEACAM7, CEP170, CEP95, CFAP54, CHAF1A, CHCHD6, CHD5, CHD9, CHIC1, CHM, CHMP7, CHTF18, CHUK, CIAO1, CIMIP5, CITED1, CLASP2, CLCN5, CLDN20, CLEC4F, CLMN, CLP1, CMA1, CMC2, CNBP, CNN3, CNOT10, CNOT2, CNTROB, COL12A1, COL16A1, COMMD1, COPS3, COPS7A, COPS8, CPSF7, CREB3L1, CRKL, CRMP1, CRTC3, CRY2, CSDC2, CSE1L, CSNK1G2, CST6, CTC1, CTCFL, CTNND2, CTTNBP2
CWC22, CWF19L2, CXXC5, CYB5R1, CYGB, CYP27A1, CYRIB, DAZAP1, DCAF6, DCAF7, DCAF8, DCLK1, DCPS, DCUN1D1, DDN, DDX1, DDX25, DDX51, DECR1, DEDD, DEK, DEXI, DHX30, DIS3, DISP3, DLX3, DMAP1, DMXL1, DNAH12, DNAH9, DNAJB1, DNAJB5, DNAJB6, DNAJC13, DNAJC18, DNAJC25, DNAJC7, DNPH1, DNTT, DOLK, DONSON, DPH3, DPYSL5, DRD1, DRG1, DRGX, DROSHA, DSCAM, DST, DUS3L
DUSP1, DUSP28, DUSP3, DYDC2, DYNC1LI2, DYRK2, DYRK3, DZIP1, E2F8, ECSIT, ECT2, EDARADD, EDNRB, EED, EEFSEC, EFCC1, EFNB2, EFS, EHBP1, EIF1AD, EIF2AK1, EIF2S2, EIF4E2, ELAC1, ELAVL2, ELOA, EMP2, ENO4, EOGT, EPHB1, ERAL1, ERCC2, EREG, ERFL, ERG, ERH, ERICH4, ERMAP, ERMN, ERVMER34-1, ESAM, ESRRB, ETV3L, ETV6, EVPL, EXO5, EXOC1, EXOC6B, EXTL2, FAAP100
FAM110A, FAM111B, FAM118A, FAM120B, FAM124A, FAM131B, FAM135A, FAM149B1, FAM174A, FAM181A, FAM241B, FAM81A, FAM83A, FAM98C, FARSB, FBXL18, FBXO3, FBXO34, FBXO46, FBXO8, FCHO1, FCHSD1, FEM1A, FEM1B, FEZF1, FGF12, FHIP2A, FHIP2B, FKBP15, FMN1, FMNL3, FNDC3A, FOXC1, FOXD4L1, FOXM1, FOXN3, FOXN4, FOXO1, FOXO4, FOXP3, FOXP4, FOXR1, FRK, FRMD1, FUBP3, FUT2, FXN, FYN, GABPB2, GAL3ST4
GALNT15, GAPVD1, GAREM1, GATA5, GBA2, GCNT7, GDAP1, GDF9, GFOD2, GFRA3, GGN, GIPC2, GLYATL1, GLYATL1B, GLYR1, GMEB2, GMNN, GNAQ, GNPTG, GOLGA8A, GOLGA8B, GOLPH3L, GPATCH2L, GPATCH3, GPC5, GPHN, GPN3, GPS1, GRAMD1A, GRAMD2A, GRINA, GSDMB, GSK3A, GTF2A1, GTF2A1L, GTF2E2, GTF2IRD1, H1-4, H2BC11, H2BC12, H2BC12L, H2BC13, H2BC14, H2BC15, H2BC17, H2BC18, H2BC21, H2BC26, H2BC3, H2BC5
H2BC7, H2BC9, HABP4, HEATR3, HECW1, HES6, HEXA, HGS, HHIPL2, HIF1AN, HIGD2A, HIGD2B, HINT3, HJURP, HMGA1, HMGN3, HOPX, HOXB7, HOXC11, HOXC6, HRH1, HS1BP3, HSF1, HSF2BP, HSP90AB1, HTT, HUS1B, ICAM2, IFI16, IFT74, IGSF3, IKZF1, IKZF2, IKZF3, IL15RA, IL18, IL20RB, ILF2, INA, ING1, INO80, INPP1, INTS5, IP6K3, IPO11, IQCK, IREB2, IRF1, IRF4, IRF7
IRX3, ISOC2, ISYNA1, ITPR3, JAG2, JMJD1C, JPH3, KANK2, KAT2B, KAT7, KCTD10, KCTD15, KDF1, KDM1A, KDM4B, KDM5A, KDM5B, KDM5C, KDM8, KEAP1, KHNYN, KIAA0408, KIAA2013, KIF1A, KIF2C, KIFC2, KIN, KLC4, KLF12, KLF2, KLF4, KLF7, KLHDC8A, KLHL29, KLHL32, KLHL38, KLRB1, KMT2A, KMT2B, KMT5A, KNOP1, KPLCE, KPNA1, KPNA2, KPNA3, KRBA1, KRT23, LAMB2, LBHD1, LCLAT1
LENG8, LHX6, LHX8, LIAT1, LILRA6, LILRB3, LIMD2, LIMK2, LIN28B, LMO7, LNX1, LRBA, LRMDA, LRRC20, LRRC31, LRRC58, LSM1, LSM14A, LZIC, MAF1, MAGEA10, MAGEA11, MAGEA4, MAGEC2, MALT1, MAMDC4, MAOA, MAP2K6, MAP7D2, MAPK12, MAPK14, MARCHF2, MAST1, MAT1A, MAT2A, MBD3L2, MBD3L2B, MBD3L4, MBD3L5, MBNL1, MBNL3, MBTD1, MCC, MCM8, MCUB, ME1, MED17, MED27, MEF2A, MEGF9
MEIS2, MEN1, MET, METTL16, METTL18, METTL21A, METTL25B, METTL5, METTL9, MFHAS1, MFSD1, MGA, MGAM2, MIIP, MIOS, MIS18BP1, MLLT10, MLLT3, MME, MMP11, MMP7, MMTAG2, MOB1B, MOCOS, MORC2, MPG, MPRIP, MPST, MROH1, MROH2B, MRPL50, MRTFA, MS4A15, MSANTD1, MSANTD4, MSMP, MSS51, MTA1, MTERF3, MTFMT, MTFR1, MTMR10, MTMR3, MTO1, MXD1, MYB, MYBL2, MYO19, MYO1E, MYRF
MYT1, MZT2A, MZT2B, Mgu, NABP1, NADK, NAF1, NANOS3, NAP1L5, NARS2, NAV3, NBEA, NBEAL1, NCAM1, NCOA3, NCOR1, NDUFA12, NDUFAF4, NDUFV1, NECAP1, NEDD8, NEK5, NFAT5, NFE2L1, NFKB1, NFKBIB, NHLRC1, NKAP, NKX2-5, NLRP10, NME7, NNMT, NOTO, NPDC1, NPEPL1, NPPB, NR1H3, NR2F1, NR2F2, NR2F6, NR5A1, NRF1, NRIP1, NRL, NT5DC1, NT5DC3, NTMT1, NUDCD1, NUDT8, NUMA1
NUMB, NUP210L, NUP43, NXT1, OBI1, OCA2, OCM, OCM2, ODAM, ODC1, OGFOD1, OR6B2, OR6B3, ORAI2, ORC2, ORC5, OSGEP, OVCA2, OVOL2, PAAF1, PARP4, PARVA, PAXBP1, PBOV1, PBXIP1, PCBD1, PCDHA4, PCM1, PCYT1A, PDZK1, PEAK1, PEF1, PER2, PEX6, PFDN2, PFDN6, PGBD1, PGGT1B, PGLS, PGM2, PHF21B, PHF23, PHTF2, PI15, PIAS1, PIERCE1, PIGU, PIH1D2, PIK3C2A, PIK3C2B
PIK3CG, PIN1, PKD2, PKD2L2, PLAAT1, PLAAT3, PLAC1, PLAGL2, PLEK2, PLEKHA1, PLEKHA7, PLEKHG2, PLEKHG3, PLEKHN1, PLK4, PLPP6, PLPPR5, PLXNA1, PMS2, PNMA8A, PNPT1, POLA1, POLD1, POLE4, POLR1B, POLR2A, POLR2C, POLR2D, POLR3K, POU2AF3, POU5F1, PPARGC1A, PPARGC1B, PPIG, PPIL4, PPP1CB, PPP1R13B, PPP1R2, PPP1R2B, PRAC1, PRDM13, PRDX4, PRKAB2, PRKCB, PRKD1, PRKD2, PRKN, PRKRIP1, PRODH2, PROSER1
PROX1, PRPF18, PRR13, PRR3, PRRG2, PSMD13, PSMD3, PSMD4, PSTPIP2, PTER, PTGS2, PTMA, PTPA, PTPDC1, PTPN1, PTPN12, PTPN2, PUDP, PUS3, PWP2, PYDC2, PYGO1, QSER1, R3HDM4, RAB27B, RAB3GAP1, RAB9A, RACK1, RAD23B, RAD54L2, RAET1E, RANBP3L, RANGRF, RAPH1, RASA1, RASSF10, RBIS, RBL2, RBM24, RBM4, RBM42, RBM4B, RBPMS, RCOR3, RDH14, RDM1, RECQL5, REDIC1, RELB, REST
RETREG3, RFWD3, RGMA, RGS12, RHOBTB1, RHOXF1, RIMOC1, RING1, RIPOR1, RLIM, RMI2, RNASEH2A, RNF111, RNF126, RNF13, RNF14, RNF181, RNF7, RNF8, RNFT2, RPAP1, RPN1, RPS6KA4, RPS6KL1, RPTOR, RRM2B, RSPH3, RTF1, RTL6, RUNDC1, RUNX3, RYK, RYR1, S100A4, S100A8, S100PBP, SAMD4A, SAP18, SATL1, SCAF1, SCIN, SEC14L2, SEC14L4, SENP6, SERGEF, SERPINA10, SERPINB10, SERPINB8, SERPINB9, SERTAD2
SESN3, SETD2, SETD6, SHE, SHFL, SHPRH, SHROOM2, SINHCAF, SIX4, SKA3, SKAP1, SKAP2, SKIC3, SKIL, SLAIN2, SLBP, SLC16A13, SLC18B1, SLC19A3, SLC22A23, SLC22A3, SLC24A3, SLC25A12, SLC25A37, SLC26A6, SLC38A5, SLC4A2, SLC4A4, SLC5A11, SLC5A9, SLC7A6OS, SLFN11, SMAD5, SMAD9, SMC1A, SMCO3, SMIM22, SMIM24, SMIM26, SMPD4, SMS, SMYD3, SNAI2, SNAPC2, SNIP1, SNRNP48, SNW1, SNX17, SNX31, SNX9
SOCS6, SOD1, SOX30, SP3, SP4, SPAG5, SPAST, SPATA13, SPATA2L, SPMIP4, SPRED2, SPRY4, SRM, SRSF1, SRSF2, SRSF8, SS18, SSTR3, ST7, STAC3, STARD5, STAU2, STH, STIL, STK32B, STMN3, STOM, STPG4, STX19, STX8, STXBP3, STXBP4, SULT2B1, SURF4, SUSD6, SWSAP1, SYNCRIP, SYNJ2, TAF6, TAF7L, TANGO6, TASOR2, TBP, TBX10, TBX2, TBX3, TCEAL2, TCERG1L, TCF7L1, TCF7L2
TCTE1, TENT5A, TESC, TEX261, TEX36, TEX52, TFCP2, TFDP3, TFEC, TFG, TFIP11, THAP11, THSD7B, THYN1, TIA1, TIAL1, TIAM2, TIFA, TLCD5, TM2D3, TM4SF4, TMEM120B, TMEM151A, TMEM168, TMEM217, TMEM218, TMEM40, TMEM82, TMUB1, TNFRSF11A, TNIK, TNIP1, TNIP2, TNRC18, TOMM40, TOR1B, TOX3, TPD52L2, TPM1, TPM3, TPM4, TRAFD1, TRANK1, TRIB2, TRIM49D2, TRIM55, TRIM56, TRMT10A, TRMT9B, TRNAU1AP
TRO, TSNAXIP1, TSPAN9, TSR2, TSSC4, TTC17, TTC28, TTC3, TUT1, TXNIP, TXNL4A, TXNL4B, TXNRD3, TYMP, TYSND1, UACA, UAP1L1, UBA1, UBA7, UBE2R2, UBE3A, UBL7, UBQLN1, UBR5, UCK2, UEVLD, UFC1, UNC13C, UNC45A, UPF1, UQCC3, URI1, USP11, USP24, USP26, USP29, USP32, USP53, USP8, UTP14A, UTP14C, VAC14, VCF1, VEZT, VPS13D, VPS53, VRK1, WAS, WASF2, WDCP
WDFY4, WDR24, WDR4, WDR7, WT1, WWTR1, XPNPEP3, XPO4, XPO5, XPOT, YDJC, ZBTB37, ZBTB41, ZBTB48, ZBTB8B, ZC3H4, ZDBF2, ZDHHC15, ZDHHC9, ZFP28, ZFP69B, ZFYVE27, ZHX1-C8orf76, ZIC4, ZIM2, ZKSCAN8, ZMIZ1, ZMYND10, ZMYND12, ZMYND15, ZNF160, ZNF169, ZNF175, ZNF195, ZNF208, ZNF236, ZNF250, ZNF282, ZNF30, ZNF304, ZNF318, ZNF32, ZNF324B, ZNF333, ZNF334, ZNF34, ZNF354A, ZNF394, ZNF395, ZNF410
ZNF438, ZNF480, ZNF496, ZNF500, ZNF507, ZNF516, ZNF528, ZNF541, ZNF546, ZNF548, ZNF549, ZNF559, ZNF567, ZNF573, ZNF581, ZNF583, ZNF609, ZNF630, ZNF670, ZNF76, ZNF770, ZNF774, ZNF776, ZNF800, ZRANB1, ZSCAN2, ZSCAN30, ZSCAN31, ZSCAN32, ZSCAN9, ZUP1, ZWINT

Category: Cytosol